ATP6V0C, ATPase, H+ transporting, lysosomal 16kDa, V0 subunit c (Macaca mulatta)
============================================================

Lipid-related gene in the LIPID MAPS Proteome Database (LMP013848). Gene ID 696755. UniProt F6U5K9.

Map Location: chromosome:4
KEGG pathways: Collecting duct acid secretion; Lysosome; Metabolic pathways; Oxidative phosphorylation; Phagosome; Rheumatoid arthritis; Synaptic vesicle cycle; Tuberculosis
GO function: hydrogen ion transmembrane transporter activity (IEA)
GO process: ATP hydrolysis coupled proton transport (IEA)
GO component: integral component of membrane (IEA); proton-transporting V-type ATPase, V0 domain (IEA)
Domains: V-ATPase proteolipid subunit; V-ATPase proteolipid subunit C, eukaryotic; V-ATPase proteolipid subunit C-like domain